Organism: Xenopus tropicalis (Western clawed frog) (Silurana tropicalis)

Member: N-acetylneuraminate lyase, gene npl, UniProt Q5M905, EC 4.1.3.3
  aceneuramate = aldehydo-N-acetyl-D-mannosamine + pyruvate [RHEA:23296]
  Location: Cytoplasm
  Evidence for the pathway: by similarity

Pathway: N-acetylneuraminate degradation (amino-sugar metabolism) in Xenopus tropicalis (Western clawed frog) (Silurana tropicalis).
